Complex: PDZK1IP1-SLC5A2 complex
Species: Homo sapiens
Database: CORUM
Description: MAP17 Is a necessary activator of renal Na+/Glucose cotransporter SGLT2 (PMID: 27288013). The Na+-bound outward-facing and unbound inward-open structures of hSGLT2 (SLC5A2)-MAP17 (PDZK1IP1) suggest that the MAP17-associated bundle domain functions as a scaffold, with the hash domain rotating around the Na+-binding site. Thus, Na+ binding stabilizes the outward-facing conformation, and its release promotes state transition to inward-open conformation, exhibiting a role of Na+ in symport mechanism. These results provide structural evidence for the Na+-coupled alternating-access mechanism proposed for the transporter family.
Synonyms: MAP17-SLC5A2 complex
Functions: D-glucose:sodium symporter activity; renal D-glucose absorption
Drugs: The syntetic inhibitors of SLC5A2 (canagliflozin, dapagliflozin, TA-1887, sotagliflozin and phlorizin) can bind to PDZK1IP1-SLC5A2 complex (PMID: 38057552). Empagliflozin binds to the PDZK1IP1-SLC5A2 complex, thereby inhibiting glucose uptake. (PMID: 34880493). Dapagliflozin binds to the PDZK1IP1-SLC5A2 complex and inhibits alpha-Methyl-glucose uptake (PMID: 28592437).
Cell line: HEK293 cells; Expi293 cells
Purification: electron microscopy
Reference: PMID 38057552

Subunits (2):
- PDZK1IP1 (PDZK1 interacting protein 1): PDZK1-interacting protein 1
- SLC5A2 (solute carrier family 5 member 2): Sodium/glucose cotransporter 2
